Possible Homo sapiens genes, matched automatically to the figure's text: WDTC1, CD40LG, SELP, ITGA2B, IL1A, FGA, FGB, FGG, CD40, SELPLG, MMP1, MMP2, MMP3, MMP7, MMP8, MMP9, MMP10, MMP11, MMP12, MMP13, MMP14, MMP15, MMP16, MMP17, MMP19, MMP20, MMP21, MMP23B, MMP24, MMP25, MMP26, MMP27, MMP28, PCLAF

Caption: Multiple sclerosis (MS) pathophysiology includes chronic inflammation, blood–brain barrier (BBB) disruption, and the increased response to platelet agonists, leading to enhanced platelet activation and a predisposition towards pro-thrombotic phenotype and elevating the risk of cardiovascular disease []. In MS, platelets show increased expression of surface receptors, including P2RY12, CD40L, CD62P, and GPIIb/IIIa, which are essential for their activation. Once activated, platelets release molecules that trigger both pro-inflammatory and pro-thrombotic responses. The interaction between platelets, leukocytes, and endothelial cells, particularly through the CD40/CD40L and CD62P/P-selectin glycoprotein ligand (PSGL-1) pathways, exacerbates vascular impairment and activates the clotting cascade. The CD40/CD40L pathway, significant in autoimmune pathologies, enhances leukocyte adhesion and infiltration, leading to increased recruitment of immune cells to vascular injury sites [,,,]. Furthermore, the interaction between platelets and leukocytes intensifies vascular permeability involving platelet-derived microparticles (PMPs), platelet-activating factor (PAF), and matrix metalloproteinases (MMPs), disrupting endothelial junctions and promoting inflammation [,,,]. Figure—own elaboration using elements generated by DALL·E 3, OpenAI.
Paper: Targeting Vascular Impairment, Neuroinflammation, and Oxidative Stress Dynamics with Whole-Body Cryotherapy in Multiple Sclerosis Treatment. Angela Dziedzic, et al. Int J Mol Sci. 2024 Apr;25(7):3858. PMC11011409, F2
Pathway figure: Targeting Vascular Impairment, Neuroinflammation, and Oxidative Stress Dynamics with Whole-Body Cryotherapy in Multiple Sclerosis Treatment
